(3E)-4,8-dimethylnona-1,3,7-triene biosynthesis I

Source: MetaCyc pathway diagram

Processes:
1. (2E,6E)-farnesyl diphosphate + H2O => (3R,6E)-nerolidol + diphosphate
   catalysed by: terpene synthase 1
2. O2 + (3R,6E)-nerolidol + NADPH + H+ => 2 H2O + but-3-en-2-one + NADP+ + (3E)-4,8-dimethylnona-1,3,7-triene
3. (2E,6E)-farnesyl diphosphate + H2O => (3S,6E)-nerolidol + diphosphate
   catalysed by: (3S)-(E)-nerolidol synthase; (3S)-nerolidol synthase / (+)-linalool synthase
4. (3S,6E)-nerolidol + O2 + a reduced [NADPH-hemoprotein reductase] => 2 H2O + but-3-en-2-one + an oxidized [NADPH-hemoprotein reductase] + (3E)-4,8-dimethylnona-1,3,7-triene
   catalysed by: TMTT synthase / DMNT synthase

Identifier: PWY-5434
